EC 1.2.1.18: malonate-semialdehyde dehydrogenase (acetylating) (BRENDA)
Reaction: 3-oxopropanoate + CoA + NAD(P)+ = acetyl-CoA + CO2 + NAD(P)H + H+
Class: Oxidoreductases > Acting on the aldehyde or oxo group of donors > With NAD+ or NADP+ as acceptor
Synonyms: Aldh6a1, dehydrogenase, malonate semialdehyde, FG99_15390, KES23460, malonate semialdehyde oxidative decarboxylase, malonate-semialdehyde dehydrogenase, malonate-semialdehyde dehydrogenase (NADP+) (acylating), malonate-semialdehyde: nicotinamide adenine dinucleotide oxidoreductase, malonic semialdehyde oxidative decarboxylase, methylmalonate-semialdehyde dehydrogenase, NAD-dependent malonate-semialdehyde dehydrogenase
KEGG pathways: Biosynthesis of secondary metabolites; Glycolysis / Gluconeogenesis; Inositol phosphate metabolism; Microbial metabolism in diverse environments; Propanoate metabolism; Pyruvate metabolism; Valine, leucine and isoleucine degradation; beta-Alanine metabolism
MetaCyc pathways: 3-hydroxypropanoate cycle; 3-hydroxypropanoate/4-hydroxybutanate cycle; acrylate degradation I; beta-alanine degradation I; beta-alanine degradation II; ethanol degradation II; ethanol degradation III; ethanol degradation IV; glyoxylate assimilation; hypotaurine degradation; myo-inositol degradation I; propanoyl-CoA degradation II
BRENDA pathways: CO2 fixation in Crenarchaeota; acetyl CoA biosynthesis

Protein:
- Rattus norvegicus, Pseudomonas fluorescens, Pseudomonas sp., Chloroflexus aurantiacus, Pseudomonas sp. AAC [Goodwin 1989, Maentsaelae 1972, Jakoby 1963, Hayaishi 1961, Yamada 1960, Strauss 1993, Wilding 2017]
- PAO1; Pseudomonas aeruginosa [Waters 1986]
- ALDH6A1 (Q02252); Homo sapiens [Marchitti 2007]
- Aldh6a1 (Q9EQ20); Mus musculus [Alnouti 2008]

Natural substrates and products:
- the malonate-semialdehyde dehydrogenase is selective towards malonate semialdehyde and generates acetyl-CoA in an NAD-dependent and CoA-dependent reaction, although a slower CoA-independent reaction generating acetate is also observed; Pseudomonas sp., Pseudomonas sp. AAC [Wilding 2017]
- 3-oxopropanoate + CoA + NAD+ -> acetyl-CoA + CO2 + NADH; Pseudomonas sp., Pseudomonas sp. AAC [Wilding 2017]
- 3-oxopropanoate + CoA + NAD+ -> acetyl-CoA + CO2 + NADH (enzyme is involved in catabolism of beta-alanine); Pseudomonas aeruginosa [Waters 1986]
- 3-oxopropanoate + CoA + NAD+ -> acetyl-CoA + CO2 + NADH (inducible enzyme, beta-alanine seems to be the real inducer); Pseudomonas fluorescens [Maentsaelae 1972]
- malonyl-CoA + NADPH -> malonate-semialdehyde + CoA + NADP+ (enzyme is involved in the autotrophic CO2 fixation pathway, the 3-hydroxypropionate cycle); Chloroflexus aurantiacus [Strauss 1993]

Substrates and products:
- 2-methyl-3-oxopropanoate + CoA + NAD+ -> propanoyl-CoA + CO2 + NADH (both stereoisomers); Rattus norvegicus [Goodwin 1989]
- 3-oxopropanoate + CoA + NAD+ -> acetyl-CoA + CO2 + NADH; Rattus norvegicus, Pseudomonas aeruginosa, Pseudomonas fluorescens [Goodwin 1989, Waters 1986, Maentsaelae 1972, Yamada 1960]
- 3-oxopropanoate + CoA + NAD+ => acetyl-CoA + CO2 + NADH; Pseudomonas sp., Pseudomonas fluorescens [Jakoby 1963, Hayaishi 1961]
- 3-oxopropanoate + CoA + NADP+ -> acetyl-CoA + CO2 + NADPH; Pseudomonas sp. [Jakoby 1963]
- acetaldehyde + NAD+ + H2O -> acetate + NADH + H+; Mus musculus [Alnouti 2008]
- malonyl-CoA + NADPH -> malonate-semialdehyde + CoA + NADP+; Chloroflexus aurantiacus [Strauss 1993]

Cofactors:
- NAD+; Mus musculus [Alnouti 2008]
- NAD+ (cofactor); Rattus norvegicus, Pseudomonas aeruginosa, Pseudomonas fluorescens, Pseudomonas sp. [Goodwin 1989, Waters 1986, Maentsaelae 1972, Jakoby 1963, Hayaishi 1961, Yamada 1960]
- NAD+ (required); Homo sapiens [Marchitti 2007]
- NAD+ (the central beta-sheet of five strands surrounded by alpha-helices in the first domain forming the cofactor-binding site, including residues 39-248, minus the extension of residues 119-136); Pseudomonas sp. [Wilding 2017]
- NADP+ (cofactor); Pseudomonas sp., Pseudomonas fluorescens [Jakoby 1963, Hayaishi 1961, Yamada 1960]
- NADPH (cofactor); Chloroflexus aurantiacus [Strauss 1993]
- NADPH (no activity with NADH); Chloroflexus aurantiacus [Strauss 1993]

Activators (+):
- 2-mercaptoethanol (0.1 M required for maximal activity); Pseudomonas fluorescens [Hayaishi 1961]

Inhibitors (-):
- arsenite; Pseudomonas fluorescens [Yamada 1960]
- Disulfiram (0.01 mM); Homo sapiens [Marchitti 2007]
- NADH; Pseudomonas fluorescens [Yamada 1960]
- NADH (competitive with NAD+); Rattus norvegicus [Goodwin 1989]

KM:
- 0.0045 mM for 3-oxopropanoate; Rattus norvegicus [Goodwin 1989]
- 0.0053 mM for 2-Methyl-3-oxopropanoate; Rattus norvegicus [Goodwin 1989]
- 0.03 mM for CoA; Rattus norvegicus [Goodwin 1989]
- 0.05 mM for 3-oxopropanoate; Pseudomonas sp. [Jakoby 1963]
- 0.1 mM for CoA; Pseudomonas sp. [Jakoby 1963]
- 0.15 mM for NAD+; Rattus norvegicus [Goodwin 1989]
- 0.2 mM for NAD+; Pseudomonas sp. [Jakoby 1963]

Specific activity:
- 1.83 µmol/min/mg; Rattus norvegicus [Goodwin 1989]

Localisation:
- cytosol; Mus musculus [Alnouti 2008]
- mitochondrion; Rattus norvegicus, Homo sapiens, Mus musculus [Goodwin 1989, Marchitti 2007, Alnouti 2008]

Source tissue:
- brain; Homo sapiens, Mus musculus [Marchitti 2007, Alnouti 2008]
- duodenum; Mus musculus [Alnouti 2008]
- embryo; Mus musculus [Alnouti 2008]
- heart; Mus musculus [Alnouti 2008]
- ileum; Mus musculus [Alnouti 2008]
- jejunum; Mus musculus [Alnouti 2008]
- kidney; Mus musculus [Alnouti 2008]
- liver; Rattus norvegicus, Homo sapiens [Goodwin 1989, Marchitti 2007]
- liver (isozyme Aldh6a1 mRNA expression is highest in liver); Mus musculus [Alnouti 2008]
- lung; Mus musculus [Alnouti 2008]
- ovary; Mus musculus [Alnouti 2008]
- placenta; Mus musculus [Alnouti 2008]
- small intestine; Mus musculus [Alnouti 2008]
- stomach; Mus musculus [Alnouti 2008]
- testis; Mus musculus [Alnouti 2008]
- uterus; Mus musculus [Alnouti 2008]

Subunits:
- tetramer (4 * 58000, SDS-PAGE); Rattus norvegicus [Goodwin 1989]
- tetramer (the monomeric structure is made up of two primary domains. Each has a central extended beta-sheet surrounded by alpha-helices, with a cleft between them which holds the cofactor. The second primary domain extends from residues 249 to 444 and has a central beta-sheet of seven strands surrounded by alpha-helices. This second beta-sheet is extended by the three beta-strands of the neighbouring dimer extension (residues 119-136 and 444-494) to make a beta-sheet of ten strands in the dimer structure. The finger extension (residues 119-136 and 444-480) forms a three-stranded beta-sheet extension which pulls the dimer structure together, but is also used as a hook to pull in a neighbouring dimer and form the basis of the hexameric structure); Pseudomonas sp. [Wilding 2017]

Molecular weight:
- 250000 Da (gel filtration); Rattus norvegicus [Goodwin 1989]
- 58000 Da (4 * 58000, SDS-PAGE); Rattus norvegicus [Goodwin 1989]

pH optimum:
- 5.5-6 (activity with NADP+); Pseudomonas fluorescens [Hayaishi 1961]
- 7 (with NADP+); Pseudomonas sp., Pseudomonas fluorescens [Jakoby 1963, Yamada 1960]
- 8 (reaction with 2-methyl-3-oxopropanoate); Rattus norvegicus [Goodwin 1989]
- 8 (with NAD+); Pseudomonas sp., Pseudomonas fluorescens [Jakoby 1963, Yamada 1960]
- 8.8 (activity with NAD+); Pseudomonas fluorescens [Hayaishi 1961]

pH range:
- 6-7.7 (pH 6.0: about 35% of maximal activity, pH 7.7: about 65% of maximal activity, activity with NADP+); Pseudomonas fluorescens [Yamada 1960]
- 7-9 (about 65% of maximal activity at pH 7.0 and at pH 9.0); Pseudomonas fluorescens [Yamada 1960]

Stability:
- dialysis against phosphate buffer, pH 7.0, for 4 h at 4°C results in 80% loss of activity; Pseudomonas fluorescens [Hayaishi 1961]
- freezing and thawing causes total loss of activity even in the presence of 0.01 M 2-mercaptoethanol; Pseudomonas fluorescens [Hayaishi 1961]

Storage:
- 2°C, pH 7.0, in presence of 2-mercaptoethanol, stored with least loss of activity; Pseudomonas fluorescens [Hayaishi 1961]

Crystal structure:
- purified recombinant His-tagged enzyme, microseeding, mixing of 150 nl of 5 mg/ml protein in 40 mM Tris Cl, 150 mM NaCl, 2 mM KCl, and TBS, pH 8, with 150 nl of reservoir solution containing 23.7% w/v PEG 3350, 0.208 M trisodium citrate, 0.1 M Bis-Tris propane, pH 7.55, and equilibration against 0.05 ml of reservoir solution, at 8°C, X-ray diffraction structure determination and analysis at 2.95 A resolution, molecular replacement and modeling using PDB entry 4zz7 as a template; Pseudomonas sp. [Wilding 2017]

Cloning:
- gene FG99_15390, recombinant expression of the codon-optimized, His-tagged enzyme in Escherichia coli strain BL21(DE3); Pseudomonas sp. [Wilding 2017]

Purification:
- recombinant His-tagged enzyme from Escherichia coli strain BL21(DE3) by nickel affinity chromatography, gel filtration, and ultrafiltration to over 95% purity; Pseudomonas sp. [Wilding 2017]

Names used:
- Aldh6a1; Homo sapiens [Marchitti 2007]
- Aldh6a1 (isozyme); Mus musculus [Alnouti 2008]
- FG99_15390; Pseudomonas sp. [Wilding 2017]
- KES23460; Pseudomonas sp. [Wilding 2017]
- malonate-semialdehyde dehydrogenase; Pseudomonas sp. [Wilding 2017]
- methylmalonate-semialdehyde dehydrogenase (UniProt); Pseudomonas sp. [Wilding 2017]
- NAD-dependent malonate-semialdehyde dehydrogenase; Pseudomonas sp. [Wilding 2017]

References:
[Goodwin 1989] Goodwin, G.W.; Rougraff, P.M.; Davis, E.J.; Harris, R.A. Purification and characterization of methylmalonate-semialdehyde dehydrogenase from rat liver. Identity to malonate-semialdehyde dehydrogenase (1989), J. Biol. Chem., 264, 14965-14971.
[Waters 1986] Waters, P.; Venables, W.A. A complete pathway for beta-alanine and beta-amino-iso-butyrate catabolism in Pseudomonas aeruginosa (1986), FEMS Microbiol. Lett., 34, 279-282.
[Maentsaelae 1972] Maentsaelae, P.; Pirttikoski, M.; Numikko, V. Formation of malonate-semialdehyde: nicotinamide adenine dinucleotide (NAD) oxidoreductase in Pseudomonas fluorescens P-2 (1972), Acta Chem. Scand., 1, 395-396.
[Jakoby 1963] Jakoby, W.B. Aldehyde dehydrogenase (1963), The Enzymes, 2nd Ed. (Boyer, P. D. , Lardy, H. , Myrbäck, K. , eds. ), 7, 203-221.
[Hayaishi 1961] Hayaishi, O.; Nishizuka, Y.; Tatibana, M.; Takeshita, M.; Kuno, S. Enzymatic studies on the metabolism of beta-alanine (1961), J. Biol. Chem., 236, 781-790.
[Yamada 1960] Yamada, E.W.; Jakoby, W.B. Aldehyde oxidation (1960), J. Biol. Chem., 235, 589-594.
[Strauss 1993] Strauss, G.; Fuchs, G. Enzymes of a novel autotrophic carbon dioxide fixation pathway in the phototrophic bacterium Chloroflexus aurantiacus, the 3-hydroxypropionate cycle (1993), Eur. J. Biochem., 215, 633-643.
[Marchitti 2007] Marchitti, S.A.; Deitrich, R.A.; Vasiliou, V. Neurotoxicity and metabolism of the catecholamine-derived 3,4-dihydroxyphenylacetaldehyde and 3,4-dihydroxyphenylglycolaldehyde: the role of aldehyde dehydrogenase (2007), Pharmacol. Rev., 59, 125-150.
[Alnouti 2008] Alnouti, Y.; Klaassen, C.D. Tissue distribution, ontogeny, and regulation of aldehyde dehydrogenase (Aldh) enzymes mRNA by prototypical microsomal enzyme inducers in mice (2008), Toxicol. Sci., 101, 51-64.
[Wilding 2017] Wilding, M.; Scott, C.; Peat, T.S.; Newman, J. X-ray crystal structure of a malonate-semialdehyde dehydrogenase from Pseudomonas sp. strain AAC (2017), Acta Crystallogr. Sect. F, 73, 24-28 .